MNXR168487: reaction in the MetaNetX namespace

Reaction: 2 malonyl-CoA + hexadecanoyl-CoA + 2 H(+) = 2 CO2 + 4-hydroxy-6-pentadecylpyran-2-one + 3 CoA
Mass and charge balanced.
EC numbers: 2.3.1

The same reaction in each source database:
- Rhea 44260: hexadecanoyl-CoA + 2 malonyl-CoA + 2 H(+) = 4-hydroxy-6-pentadecylpyran-2-one + 2 CO2 + 3 CoA
- SABIO-RK 15609: Palmitoyl-CoA + 2 Malonyl-CoA = 3 Coenzyme A + 2 CO2 + Palmitoyl triketide pyrone
